Cytokine-dependent hematopoietic cell linker (gene CLNK, UniProt Q7Z7G1, HMDBP07795, locus 4p16.1); also called Mast cell immunoreceptor signal transducer

Organism: Homo sapiens
General function: Involved in protein binding
Specific function: Plays a role in the regulation of immunoreceptor signaling, including PLC-gamma-mediated B-cell antigen receptor (BCR) signaling and FC-epsilon R1-mediated mast cell degranulation. Involved in phosphorylation of LAT
Domains: SH2 (PF00017)

Associated metabolites:
Calcium

Gene Ontology:
Function: binding; protein binding

References:
PMID 15815621, PMID 15489334, PMID 10744659